2-Keto-5-epi-valiolone <=> 2-Amino-5-epi-valiolone
KEGG reaction R11254

Equation:
2-Keto-5-epi-valiolone <=> 2-Amino-5-epi-valiolone

Compounds:
2-Keto-5-epi-valiolone (C17695, C7H10O6)
2-Amino-5-epi-valiolone (C21247, C7H13NO5)

Substrate-product pairs:
2-Keto-5-epi-valiolone / 2-Amino-5-epi-valiolone (RC03403)

Pathways:
Acarbose and validamycin biosynthesis (map00525)
Biosynthesis of secondary metabolites (map01110)

Orthologs:
2-keto-5-epi-valolone aminotransferase (cetM, K20442)

Comment:
unclear reaction
